L-histidine biosynthesis in Methylorubrum extorquens (strain PA1) (Methylobacterium extorquens)

Class: Amino-acid biosynthesis

Sub-pathway: L-histidine from 5-phospho-alpha-D-ribose 1-diphosphate
Step 5 of 9: Imidazole glycerol phosphate synthase subunit HisF, gene hisF (Mext_2552), UniProt A9W5U0, EC 4.3.2.10
  5-[(5-phospho-1-deoxy-D-ribulos-1-ylimino)methylamino]-1-(5-phospho-beta-D-ribosyl)imidazole-4-carboxamide + L-glutamine = D-erythro-1-(imidazol-4-yl)glycerol 3-phosphate + 5-amino-1-(5-phospho-beta-D-ribosyl)imidazole-4-carboxamide + L-glutamate + H(+) [RHEA:24793]
  Location: Cytoplasm
  Evidence for the pathway: by sequence model
Step 6 of 9: Imidazoleglycerol-phosphate dehydratase, gene hisB (Mext_2548), UniProt A9W5T6, EC 4.2.1.19
  D-erythro-1-(imidazol-4-yl)glycerol 3-phosphate = 3-(imidazol-4-yl)-2-oxopropyl phosphate + H2O [RHEA:11040]
  Location: Cytoplasm
  Evidence for the pathway: by sequence model
